Caption: In response to inflammatory stimuli, dendritic cells produce IL-23 and IL-1β, which induce development of Th17 cells that produce IL-17, IL-22, IL-17F, and other proinflammatory cytokines. This inflammatory milieu, through its action on epithelial cells, will contribute to epithelial barrier disruption and recruitment of immune cells.
Paper: From interleukin-23 to T-helper 17 cells: human T-helper cell differentiation revisited. Katia Boniface, et al. Immunol Rev. ;226:132-146. PMC3660846, F6
Pathway figure: From interleukin-23 to T-helper 17 cells: human T-helper cell differentiation revisited
